Neurotechnological Approaches to the Diagnosis and Treatment of Alzheimer’s Disease
Neurotechnological Approaches to the Diagnosis and Treatment of Alzheimer’s Disease. Shen Ning, et al. Front Neurosci. 2022;16:854992. PMC8989850, F2

Current AD treatments and targets. Panel (A) commonly accepted AD disease progression pathway while highlighting commonly targeted pathways in AD therapeutics, (B) visualization of the time point those therapies are tackling in respect to the progression of the disease. Portions of the figure was created with BioRender.com.
